PPT1 (SGD:S000003355)
GO-CAM causal activity model. Organism: Saccharomyces cerevisiae S288C.

Annotated activities:
- PPT1 acts in protein dephosphorylation [PMID 7925273]
- PPT1 has protein serine/threonine phosphatase activity [PMID 12694636]
Other statements:
- PPT1 (located in cytoplasm) [PMID 12694636]
- PPT1 (located in nucleus) [PMID 12694636]